Organism: Homo sapiens

Receptors in cell-cell communication lists:
1. HTR1A (5-hydroxytryptamine receptor 1A): listed by CellPhoneDB v5; Signaling by Serotonin; ligand-receptor
2. HTR1B (5-hydroxytryptamine receptor 1B): listed by CellPhoneDB v5; Signaling by Serotonin; ligand-receptor
3. HTR1D (5-hydroxytryptamine receptor 1D): listed by CellPhoneDB v5; Signaling by Serotonin; ligand-receptor
4. HTR1E (5-hydroxytryptamine receptor 1E): listed by CellPhoneDB v5; Signaling by Serotonin; ligand-receptor
5. HTR1F (5-hydroxytryptamine receptor 1F): listed by CellPhoneDB v5; Signaling by Serotonin; ligand-receptor
6. HTR2A (5-hydroxytryptamine receptor 2A): listed by CellPhoneDB v5; Signaling by Serotonin; ligand-receptor
7. HTR2B (5-hydroxytryptamine receptor 2B): listed by CellPhoneDB v5; Signaling by Serotonin; ligand-receptor
8. HTR2C (5-hydroxytryptamine receptor 2C): listed by CellPhoneDB v5; Signaling by Serotonin; ligand-receptor
9. HTR3A+HTR3B+HTR3C+HTR3D+HTR3E: listed by CellPhoneDB v5; Signaling by Serotonin; ligand-receptor
10. HTR4 (5-hydroxytryptamine receptor 4): listed by CellPhoneDB v5; Signaling by Serotonin; ligand-receptor
11. HTR5A (5-hydroxytryptamine receptor 5A): listed by CellPhoneDB v5; Signaling by Serotonin; ligand-receptor
12. HTR6 (5-hydroxytryptamine receptor 6): listed by CellPhoneDB v5; Signaling by Serotonin; ligand-receptor
13. HTR7 (5-hydroxytryptamine receptor 7): listed by CellPhoneDB v5; Signaling by Serotonin; ligand-receptor

Ligand: 5-HT (made or released through TPH2+SLC18A1)